dioscin
Mus musculus, Comparative Toxicogenomics Database, MeSH C019357

Dioscin results in increased expression of protein:
- Bcl2, Ctnnb1, Esr1, Esr2 (PMID 24742230)

Dioscin results in increased expression of mRNA:
- Ctnnb1, Lrp5, Tnfrsf11b (PMID 24742230)

Dioscin results in decreased expression of mRNA:
- Tnfsf11 (PMID 24742230)

Interactions in context:
- dioscin inhibits the reaction [Ethanol results in decreased expression of ACADM protein] (PMID 24146112)
- dioscin inhibits the reaction [Ethanol results in decreased expression of ACADS protein] (PMID 24146112)
- dioscin inhibits the reaction [Ethanol results in decreased expression of ACOX1 mRNA] (PMID 24146112)
- dioscin inhibits the reaction [Ethanol results in decreased expression of ACSL1 protein] (PMID 24146112)
- dioscin inhibits the reaction [Ethanol results in decreased expression of ACSL5 protein] (PMID 24146112)
- dioscin inhibits the reaction [[Ovalbumin co-treated with Aluminum Hydroxide] results in increased expression of ACTA2 protein] (PMID 35481609)
- dioscin inhibits the reaction [[Ovalbumin co-treated with Aluminum Hydroxide] results in increased phosphorylation of AKT1 protein] (PMID 35481609)
- dioscin inhibits the reaction [Ethanol results in decreased expression of ALDH7A1 protein] (PMID 24146112)
- dioscin inhibits the reaction [Ethanol results in increased expression of ATF6 protein] (PMID 24146112)
- dioscin inhibits the reaction [Acetaminophen results in increased expression of BAK1 protein] (PMID 22939915)
- dioscin inhibits the reaction [Acetaminophen results in increased expression of BAX protein] (PMID 22939915)
- dioscin inhibits the reaction [Acetaminophen results in decreased expression of BCL2 protein] (PMID 22939915)
- [Acetaminophen co-treated with dioscin] results in increased expression of BID protein (PMID 22939915)
- dioscin inhibits the reaction [Ethanol results in increased expression of CASP3 protein] (PMID 24146112)
- dioscin inhibits the reaction [Ethanol results in increased expression of CASP9 protein] (PMID 24146112)
- dioscin inhibits the reaction [Ethanol results in decreased expression of CPT1A mRNA] (PMID 24146112)
- Fulvestrant inhibits the reaction [dioscin results in increased expression of CTNNB1 mRNA] (PMID 24742230)
- dioscin inhibits the reaction [Acetaminophen results in increased expression of and results in increased activity of CYP2E1 protein] (PMID 22939915)
- dioscin inhibits the reaction [Ethanol results in increased expression of and results in increased activity of CYP2E1 protein] (PMID 24146112)
- dioscin inhibits the reaction [Ethanol results in increased expression of DGAT1 mRNA] (PMID 24146112)
- dioscin inhibits the reaction [Ethanol results in increased expression of DGAT2 mRNA] (PMID 24146112)
- Fulvestrant inhibits the reaction [dioscin results in increased expression of ESR1 protein] (PMID 24742230)
- Fulvestrant inhibits the reaction [dioscin results in increased expression of ESR2 protein] (PMID 24742230)
- dioscin inhibits the reaction [Ethanol results in decreased expression of GSR protein] (PMID 24146112)
- dioscin inhibits the reaction [Ethanol results in increased expression of HSPA5 protein] (PMID 24146112)
- dioscin inhibits the reaction [[Ovalbumin co-treated with Aluminum Hydroxide] results in increased expression of IL13 protein] (PMID 35481609)
- dioscin inhibits the reaction [[Ovalbumin co-treated with Aluminum Hydroxide] results in increased expression of IL4 protein] (PMID 35481609)
- dioscin inhibits the reaction [[Ovalbumin co-treated with Aluminum Hydroxide] results in increased expression of IL5 protein] (PMID 35481609)
- dioscin inhibits the reaction [Ethanol results in increased expression of IL6 mRNA] (PMID 24146112)
- dioscin inhibits the reaction [Acetaminophen results in increased expression of KRT18 protein] (PMID 22939915)
- dioscin inhibits the reaction [Ethanol results in increased expression of KRT18 protein] (PMID 24146112)
- Fulvestrant inhibits the reaction [dioscin results in increased expression of LRP5 mRNA] (PMID 24742230)
- LRP5 protein affects the reaction [dioscin results in increased expression of TNFRSF11B mRNA] (PMID 24742230)
- LRP5 protein affects the reaction [dioscin results in increased expression of TNFSF11 mRNA] (PMID 24742230)
- dioscin inhibits the reaction [Ethanol results in increased phosphorylation of MAPK1 protein] (PMID 24146112)
- dioscin inhibits the reaction [Ethanol results in increased phosphorylation of MAPK3 protein] (PMID 24146112)
- dioscin inhibits the reaction [Acetaminophen results in decreased expression of MDH1 protein] (PMID 22939915)
- dioscin inhibits the reaction [[Ovalbumin co-treated with Aluminum Hydroxide] results in increased expression of MUC5AC mRNA] (PMID 35481609)
- dioscin inhibits the reaction [Ethanol results in increased expression of PARP1 protein] (PMID 24146112)
- dioscin inhibits the reaction [Acetaminophen results in decreased expression of PNP protein] (PMID 22939915)
- dioscin inhibits the reaction [Ethanol results in decreased expression of PPARA protein] (PMID 24146112)
- dioscin inhibits the reaction [Acetaminophen results in decreased expression of PRDX1 protein] (PMID 22939915)
- dioscin inhibits the reaction [Acetaminophen results in decreased expression of RGN protein] (PMID 22939915)
- dioscin inhibits the reaction [Acetaminophen results in decreased expression of SUOX protein] (PMID 22939915)
- dioscin inhibits the reaction [[Ovalbumin co-treated with Aluminum Hydroxide] results in increased expression of TGFB1 protein] (PMID 35481609)
- dioscin inhibits the reaction [Ethanol results in increased expression of TNF mRNA] (PMID 24146112)
- dioscin inhibits the reaction [[Ovalbumin co-treated with Aluminum Hydroxide] results in increased expression of TNF protein] (PMID 35481609)
- Fulvestrant inhibits the reaction [dioscin results in increased expression of TNFRSF11B mRNA] (PMID 24742230)
- Fulvestrant inhibits the reaction [dioscin results in increased expression of TNFSF11 mRNA] (PMID 24742230)
- dioscin inhibits the reaction [Acetaminophen results in increased expression of TRP53 protein] (PMID 22939915)
- dioscin inhibits the reaction [Ethanol results in increased expression of TRP53 protein] (PMID 24146112)

Effects on cell and tissue processes:
- dioscin results in increased alkaline phosphatase activity, in Osteoblasts, Cell Line (PMID 24742230)
- Fulvestrant inhibits the reaction [dioscin results in increased alkaline phosphatase activity], in Osteoblasts, Cell Line (PMID 24742230)
- dioscin inhibits the reaction [VEGFA protein results in increased angiogenesis] (PMID 25111127)
- dioscin results in decreased angiogenesis, in Colon, Cell Line, Tumor (PMID 25111127)
- dioscin inhibits the reaction [[Ovalbumin co-treated with Aluminum Hydroxide] results in increased cell population proliferation], in Bronchioles, Goblet Cells (PMID 35481609)
- dioscin results in decreased cell population proliferation, in Colon, Cell Line, Tumor (PMID 25111127)
- dioscin results in increased cell population proliferation, in Osteoblasts, Cell Line (PMID 24742230)
- dioscin inhibits the reaction [[[Ovalbumin co-treated with Aluminum Hydroxide] results in increased collagen fibril organization] which results in increased abundance of Hydroxyproline], in Lung (PMID 35481609)
- dioscin inhibits the reaction [[Ovalbumin co-treated with Aluminum Hydroxide] results in increased leukocyte migration involved in inflammatory response], in Lung (PMID 35481609)
- [lipopolysaccharide, Escherichia coli O111 B4 affects steroid metabolic process] which results in increased abundance of dioscin, in Colon (PMID 38729284)
